MNXR154708: Metabolism (Formation/Degradation) of ArgAlaThr

Reaction: L-alanine + L-threonine + L-arginine = Arginyl-Alanyl-Threonine + 2 H2O
Mass and charge balanced.
Compounds:
- L-alanine (MNXM1105732; chebi:57972), C3H7NO2, charge 0, SMILES C[C@H]([NH3+])C(=O)[O-]
- L-threonine (MNXM142; chebi:57926), C4H9NO3, charge 0, SMILES C[C@@H](O)[C@H]([NH3+])C(=O)[O-]
- L-arginine (MNXM739527; chebi:32682), C6H15N4O2, charge 1, SMILES NC(=[NH2+])NCCC[C@H]([NH3+])C(=O)[O-]
- Arginyl-Alanyl-Threonine (MNXM744619; biggM:argalathr), C13H27N6O5, charge 1, SMILES CC(O)[C@@H](NC(=O)[C@H](C)NC(=O)[C@H](N)CCCNC(N)=[NH2+])C(=O)O
- H2O (WATER; mnx:WATER), H2O, charge 0, SMILES [H]O[H]

The same reaction in each source database:
- BiGG ARGALATHRr (Metabolism (Formation/Degradation) of ArgAlaThr): L-Alanine + L-Arginine + L-Threonine = 2 H2O H2O + Arginyl-Alanyl-Threonine
- VMH ARGALATHRr: 2 Water + Arginyl-Alanyl-Threonine => L-alanine + L-threonine + L-arginine
